Rad9a (MGI:MGI:1328356)
Organism: Mus musculus
Type: Gene Ontology causal activity model

Annotated activities:
- Rad9a acts causally upstream of or within response to radiation [PMID 11058134]
- Rad9a acts causally upstream of or within mitotic intra-S DNA damage checkpoint signaling [PMID 9766521]
- Rad9a acts causally upstream of or within positive regulation of intrinsic apoptotic signaling pathway in response to DNA damage [PMID 15983387]
- Rad9a acts causally upstream of or within DNA damage checkpoint signaling [PMID 11058134]
- Rad9a has protein binding; input Atad5 [PMID 15983387]
- Rad9a has protein binding; input Bcl2 [PMID 15983387]
Other statements:
- Rad9a (located in cytoplasm) [PMID 15983387]
- Rad9a (located in nucleus) [PMID 15983387]